Ligand: SLAMF6
Organism: Homo sapiens
Protein name: SLAM family member 6

Receptors in cell-cell communication lists:
1. SLAMF6 (SLAM family member 6): listed by ConnectomeDB2025, ICELLNET v2, connectomeDB2020; SLAM; plasma membrane ligand; PMID 15879084, 15153464, 31315913
2. HAVCR1 (Hepatitis A virus cellular receptor 1): listed by Cellinker (via LIANA), NicheNet v2